Organism: Homo sapiens

Regulation collected from pathway and interaction resources:
- BMPR2 (Bone morphogenetic protein receptor type-2) acts on [this gene product] [HPRD, PhosphoPoint; PMID 15188402]
- GLI2 (Transcription activator GLI2) induces transcription of [this gene product] [GEREDB, TRRUST, DoRothEA confidence D; PMID 19049965, 19360354]
- AR (Androgen receptor) regulates transcription of [this gene product] [HTRIdb; PMID 20610535]
- E2F4 (Transcription factor E2F4) regulates transcription of [this gene product] [HTRIdb; PMID 17531812]

Intercellular roles and location: intracellular

Target: FOXL1
Identifier: Q12952
Protein name: Forkhead box protein L1